Caption: Schematic representation of the regulatory cascade employed by BluR and Lon to control OmpF expression. In Escherichia coli, OmpF expression responds to environmental changes via complex regulatory networks. Our report described a novel pathway controlling OmpF synthesis at low temperature. The ycgZ-ymgABC operon, which transcription is controlled by the BluR-BluF system, encodes YcgZ, a protein highly unstable in the presence of the Lon protease. Increased amount of YcgZ leads to reduced transcription of ompF, consequently decreasing the amount of OmpF porin.
Paper: A Novel Regulatory Cascade Involving BluR, YcgZ, and Lon Controls the Expression of Escherichia coli OmpF Porin. Valérie Duval, et al. Front Microbiol. 2017;8:1148. PMC5491885, F8
Pathway figure: Schematic representation of the regulatory cascade employed by BluR and Lon to control OmpF expression
